Aldr3 (MGI:MGI:105041)
GO-CAM causal activity model. Organism: Mus musculus.

Annotated activities:
- Aldr3 has aldose reductase (NADPH) activity [direct assay: PMID 3899099]